GLRX5: innate immunity interactions
Curated in InnateDB. Organism: Homo sapiens.

APP interacts with GLRX5 (physical association). protein array, PMID 21832049